Pathway figure: (A1) GPCRs induce GAq dependent c-Src activation at the plasma membrane and tyrosine phosphorylation of NEDD4-2, releasing NEDD4-2 auto-inhibition
Paper: Ubiquitination as a Key Regulator of Endosomal Signaling by GPCRs. Jeremy C. Burton, et al. Front Cell Dev Biol. 2019;7:43. PMC6449645, Figure 1
Automatic matches of the figure's words to Homo sapiens gene names (unchecked): C2, SRC, NEDD4, TAB2, TAB1

Caption: (A1) GPCRs induce Gαq dependent c-Src activation at the plasma membrane and tyrosine phosphorylation of NEDD4-2, releasing NEDD4-2 auto-inhibition. (A2) Activated NEDD4-2 ubiquitinated GPCRs. (A3) Internalized, endosomal GPCRs recruit the adaptor proteins TAB1 and TAB2, to active p38 through an atypical pathway. (A4) GPCR induced atypical p38 signaling regulates proinflammatory signaling in vasculature. The interface between TAB1 and p38 is a potential druggable target for therapeutic intervention. (B) NEDD4-2 contains a C2 lipid and Calcium binding domain, four WW domains that bind PP/LPxY motifs and a C-terminal bilobed Catalytic HECT domain. (C) NEDD4-2 can be held in an inactive state by serine phosphorylation dependent recruitment of 14-3-3 (Debonneville et al., ; Bhalla et al., ; Ichimura et al., ), and intramolecular binding of WWII with a LPxY motif on the HECT domain (Bruce et al., ; Escobedo et al., ), or through binding of an auto-inhibitory 2,3-linker peptide that wraps the N-lobe of the HECT domain locking the ligase in a closed confirmation. Active NEDD4-2 requires dephosphorylation and release of 14-3-3, calcium and lipid binding to the C2 domain and tyrosine phosphorylation of Y485 (Grimsey et al., ).
